Deoxyuridine
Homo sapiens, Comparative Toxicogenomics Database, MeSH D003857

Effects on cell and tissue processes:
- Deoxyuridine results in increased positive regulation of telomere maintenance, in HEK293 Cells, Telomere (PMID 36959362)
- TYMS gene mutant form inhibits the reaction [Deoxyuridine results in increased positive regulation of telomere maintenance], in HEK293 Cells, Telomere (PMID 36959362)
- Deoxyuridine results in increased telomere formation via telomerase, in HEK293 Cells, Telomere (PMID 36959362)
